Organism: Mus musculus

Ligands in cell-cell communication lists:
1. NE (made or released through Th+Ddc+Dbh+Slc18a1+Slc18a2): listed by NeuronChatDB; Neurotransmitter
2. Norepinephrine: listed by MEBOCOST; metabolite transporter

Receptor: Slc6a2
Protein name: Sodium-dependent noradrenaline transporter